1-ethynylpyrene
Rattus norvegicus, Comparative Toxicogenomics Database, MeSH C042881

1-ethynylpyrene results in decreased activity of protein:
- Cyp1b1 (PMID 7588239)
